Organism: Homo sapiens
EC: 3.4.21.39

Reactions catalysed:
Angiotensin I => Angiotensin II

Function:
Major secreted protease of mast cells with suspected roles in vasoactive peptide generation, extracellular matrix degradation, and regulation of gland secretion.

Enzyme or complex: Chymase (CMA1, UniProt P23946)